Organism: Rhizorhabdus wittichii (strain DSM 6014 / CCUG 31198 / JCM 15750 / NBRC 105917 / EY 4224 / RW1) (Sphingomonas wittichii)

Member: Phosphate acyltransferase, gene plsX (Swit_3555), UniProt A5VC85, EC 2.3.1.274
  a fatty acyl-[ACP] + phosphate = an acyl phosphate + holo-[ACP] [RHEA:42292]
  Location: Cytoplasm
  Evidence for the pathway: by sequence model

Pathway: phospholipid metabolism (lipid metabolism) in Rhizorhabdus wittichii (strain DSM 6014 / CCUG 31198 / JCM 15750 / NBRC 105917 / EY 4224 / RW1) (Sphingomonas wittichii).
